Relations of Homo sapiens FKBP6P2 in Comparative Toxicogenomics Database, through Pathway Commons

FKBP6P2 is affected by fenfluramine [PMID 22140631].